BMP receptor signaling

Organism: Homo sapiens
Source: NCI-Nature Pathway Interaction Database bmppathway

Outcomes:
- proteasomal ubiquitin-dependent protein catabolic process: positive regulators: GSK3beta

Steps (the source gives no order; links and order are inferred where one step's product is used by another):

Reaction 1: Complex assembly
Equation: BMPR1A-1B (homodimer) [integral to membrane] + FETUA (AHSG) + BMPR2 (homodimer) {active} [integral to membrane] + BAMBI + BMP6 (homodimer) → BMPR1A-1B/BAMBI {inactive} + BMP6/FETUA {inactive} + BMP6/BMPR2/BMPR1A-1B {active}
Where:
  BMPR1A-1B (homodimer) = complex of 2 BMPR1A-1B
  BMPR1A-1B = any of BMPR1A, BMPR1B
  BMPR2 (homodimer) {active} = complex of 2 BMPR2
  BMP6 (homodimer) = complex of 2 BMP6
  BMPR1A-1B/BAMBI {inactive} = complex of BAMBI, 2 BMPR1A-1B
  BMP6/FETUA {inactive} = complex of 2 BMP6, FETUA (AHSG)
  BMP6/BMPR2/BMPR1A-1B {active} = complex of 2 BMP6, 2 BMPR2 {active}, 2 BMPR1A-1B-active {active}
  BMPR1A-1B-active {active} = any of BMPR1A {O-phospho-L-serine}, BMPR1B {O-phospho-L-serine}
Evidence (PubMed): 8662721, 10504300
Next: step 23, step 2

Reaction 2
Equation: SMAD5 → SMAD5 {active, O-phospho-L-serine at 463, O-phospho-L-serine at 465}
Compartment: cytoplasm
Catalyst: BMP6/BMPR2/BMPR1A-1B {active}
Evidence (PubMed): 10504300
Next: step 7, step 5, step 3

Reaction 3
Equation: SMAD5 {active, O-phospho-L-serine at 463, O-phospho-L-serine at 465} → SMAD5
Compartment: cytoplasm
Catalyst: PPM1A
Evidence (PubMed): 16931515
Next: step 8, step 2, step 4

Reaction 4
Equation: SMAD5 → SMAD5 {active, O-phospho-L-serine at 463, O-phospho-L-serine at 465}
Compartment: cytoplasm
Catalyst: BMP2-4/BMPR2/BMPR1A-1B/RGM {active} [integral to membrane]
Where:
  BMP2-4/BMPR2/BMPR1A-1B/RGM {active} = complex of RGM family, 2 BMP2-4, 2 BMPR2 {active}, 2 BMPR1A-1B-active {active}
  RGM family = any of RGMB, RGMA, RGMC (HJV)
  BMP2-4 = any of BMP4, BMP2
Evidence (PubMed): 15975920, 9442019
Next: step 7, step 5, step 3

Reaction 5: Complex assembly
Equation: 2 SMAD5 {active, O-phospho-L-serine at 463, O-phospho-L-serine at 465} + SMAD4 → SMAD5/SMAD5/SMAD4 {active}
Compartment: cytoplasm
Where:
  SMAD5/SMAD5/SMAD4 {active} = complex of 2 SMAD5 {O-phospho-L-serine at 463, O-phospho-L-serine at 465}, SMAD4
Evidence (PubMed): 9442019
Next: step 6

Reaction 6: Transport
Equation: SMAD5/SMAD5/SMAD4 {active} [cytoplasm] → SMAD5/SMAD5/SMAD4 {active} [nucleus]
Evidence (PubMed): 9442019

Reaction 7: Complex assembly
Equation: SMAD5 {active, O-phospho-L-serine at 463, O-phospho-L-serine at 465} [cytoplasm] + SMAD6/SMURF1 → SMAD6/SMURF1/SMAD5 {inactive}
Where:
  SMAD6/SMURF1 = complex of SMURF1, SMAD6
  SMAD6/SMURF1/SMAD5 {inactive} = complex of SMAD5 {inactive, ubiquitinylated lysine, O-phospho-L-serine at 463, O-phospho-L-serine at 465}, SMURF1, SMAD6
Evidence (PubMed): 12857866, 10458166

Reaction 8: Complex assembly
Equation: SKI + SMAD5 [cytoplasm] → SMAD5/SKI {inactive} [cytoplasm]
Where:
  SMAD5/SKI {inactive} = complex of SMAD5, SKI
Evidence (PubMed): 11121043

Reaction 9
Equation: SMAD8A (SMAD9) → SMAD8A (SMAD9) {active, O-phospho-L-serine at 465, O-phospho-L-serine at 467}
Compartment: cytoplasm
Catalyst: BMP2-4/BMPR2/BMPR1A-1B/RGM {active} [integral to membrane]
Evidence (PubMed): 15975920, 10814522
Next: step 11, step 10

Reaction 10
Equation: SMAD8A (SMAD9) {active, O-phospho-L-serine at 465, O-phospho-L-serine at 467} → SMAD8A (SMAD9)
Compartment: cytoplasm
Catalyst: PPM1A
Evidence (PubMed): 16931515
Next: step 9

Reaction 11: Complex assembly
Equation: 2 SMAD8A (SMAD9) {active, O-phospho-L-serine at 465, O-phospho-L-serine at 467} + SMAD4 → SMAD8A/SMAD8A/SMAD4 {active}
Compartment: cytoplasm
Where:
  SMAD8A/SMAD8A/SMAD4 {active} = complex of 2 SMAD8A (SMAD9) {O-phospho-L-serine at 465, O-phospho-L-serine at 467}, SMAD4
Evidence (PubMed): 10814522
Next: step 12

Reaction 12: Transport
Equation: SMAD8A/SMAD8A/SMAD4 {active} [cytoplasm] → SMAD8A/SMAD8A/SMAD4 {active} [nucleus]
Evidence (PubMed): 10814522

Reaction 13
Equation: SMAD1 {active, O-phospho-L-serine at 463, O-phospho-L-serine at 465} → SMAD1 {active, O-phospho-L-serine at 187, O-phospho-L-serine at 195, O-phospho-L-serine at 206, O-phospho-L-serine at 214, O-phospho-L-serine at 463, O-phospho-L-serine at 465}
Compartment: cytoplasm
Catalyst: Erk2 (MAPK1) {active, O-phospho-L-threonine at 185, O4'-phospho-L-tyrosine at 187}
Evidence (PubMed): 17289590
Next: step 14, step 15

Reaction 14: Complex assembly
Equation: SMAD1 {active, O-phospho-L-serine at 187, O-phospho-L-serine at 195, O-phospho-L-serine at 206, O-phospho-L-serine at 214, O-phospho-L-serine at 463, O-phospho-L-serine at 465} [cytoplasm] + SMAD6-7/SMURF1 → SMAD6-7/SMURF1/SMAD1 {inactive}
Where:
  SMAD6-7/SMURF1 = complex of SMAD6-7, SMURF1
  SMAD6-7 = any of SMAD6, Smad7
  SMAD6-7/SMURF1/SMAD1 {inactive} = complex of SMAD1 {inactive, ubiquitinylated lysine, O-phospho-L-serine at 187, O-phospho-L-serine at 195, O-phospho-L-serine at 206, O-phospho-L-serine at 214, O-phospho-L-serine at 463, O-phospho-L-serine at 465}, SMAD6-7, SMURF1
Evidence (PubMed): 17289590, 12857866, 10458166
Next: step 20

Reaction 15
Equation: SMAD1 {active, O-phospho-L-serine at 187, O-phospho-L-serine at 195, O-phospho-L-serine at 206, O-phospho-L-serine at 214, O-phospho-L-serine at 463, O-phospho-L-serine at 465} → SMAD1
Compartment: cytoplasm
Catalyst: SCP1-3
Where:
  SCP1-3 = any of SCP1 (CTDSP1), SCP3 (CTDSPL), SCP2 (CTDSP2)
Evidence (PubMed): 17085434
Next: step 22, step 23, step 27, step 24

Reaction 16: Complex assembly
Equation: XIAP + BMP2-4/BMPR2/BMPR1A-1B/RGM {active} [integral to membrane] → BMP2-4/BMPR2/BMPR1A-1B/RGM/XIAP {active} [integral to membrane]
Where:
  BMP2-4/BMPR2/BMPR1A-1B/RGM/XIAP {active} = complex of RGM family, XIAP, 2 BMP2-4, 2 BMPR2 {active}, 2 BMPR1A-1B-active {active}
Evidence (PubMed): 9878061
Next: step 17

Reaction 17
Equation: TAK1/TAB family {form 2} → TAK1/TAB family {active, form 1}
Catalyst: BMP2-4/BMPR2/BMPR1A-1B/RGM/XIAP {active} [integral to membrane]
Inhibited by: TAK1/SMAD6
Where:
  TAK1/TAB family {form 2} = complex of TAK1 (MAP3K7), TAB family
  TAB family = any of TAB2, TAB1
  TAK1/TAB family {active, form 1} = complex of TAK1 (MAP3K7) {active}, TAB family
  TAK1/SMAD6 = complex of TAK1 (MAP3K7), SMAD6
Evidence (PubMed): 9878061, 10748100
Next: step 18

Reaction 18: Complex assembly
Inputs: TAK1/TAB family {active, form 1}
Evidence (PubMed): 10748100, 11714695

Reaction 19: Complex assembly
Equation: SMAD6 + SMAD4 [cytoplasm] + 2 SMAD1 {active, O-phospho-L-serine at 463, O-phospho-L-serine at 465} [cytoplasm] → SMAD1/SMAD1/SMAD4 {active} [cytoplasm] + SMAD1/SMAD6 {inactive}
Where:
  SMAD1/SMAD1/SMAD4 {active} = complex of 2 SMAD1 {O-phospho-L-serine at 463, O-phospho-L-serine at 465}, SMAD4
  SMAD1/SMAD6 {inactive} = complex of SMAD1 {O-phospho-L-serine at 463, O-phospho-L-serine at 465}, SMAD6
Evidence (PubMed): 8893010, 9136927, 9436979
Next: step 20

Reaction 20: Transport
Equation: SMAD1/SMAD1/SMAD4 {active} [cytoplasm] → SMAD1/SMAD1/SMAD4 {active} [nucleus]
Catalyst: NUP214
Inhibited by: SMAD6-7/SMURF1/SMAD1 {inactive}
Evidence (PubMed): 17289590, 9136927, 8653785

Reaction 21
Equation: SMAD1 {active, O-phospho-L-serine at 463, O-phospho-L-serine at 465} → SMAD1
Compartment: cytoplasm
Catalyst: PPM1A
Evidence (PubMed): 16931515
Next: step 22, step 23, step 27, step 24

Reaction 22: Complex assembly
Equation: SMAD7/SMURF1 + SMAD1 [cytoplasm] + BMP2-4/BMPR2/BMPR1A-1B/RGM {active} [integral to membrane] → SMAD1 {active, O-phospho-L-serine at 463, O-phospho-L-serine at 465} [cytoplasm] + BMP2-4/BMPR2/BMPR1A-1B/RGM/SMAD7/SMURF1 {inactive} [integral to membrane]
Where:
  SMAD7/SMURF1 = complex of Smad7, SMURF1
  BMP2-4/BMPR2/BMPR1A-1B/RGM/SMAD7/SMURF1 {inactive} = complex of RGM family, 2 BMPR1A-1B {inactive}, Smad7, 2 BMP2-4, 2 BMPR2 {active}, SMURF1
  BMPR1A-1B {inactive} = any of BMPR1A, BMPR1B
Evidence (PubMed): 12857866, 9136927, 9335505, 8653785

Reaction 23
Equation: SMAD1 → SMAD1 {active, O-phospho-L-serine at 463, O-phospho-L-serine at 465}
Compartment: cytoplasm
Catalyst: BMP6/BMPR2/BMPR1A-1B {active}
Evidence (PubMed): 10504300

Reaction 24: Complex assembly
Equation: SKI + SMAD1 [cytoplasm] → SMAD1/SKI {inactive} [cytoplasm]
Where:
  SMAD1/SKI {inactive} = complex of SKI, SMAD1
Evidence (PubMed): 11121043

Reaction 25: Complex assembly
Equation: FS (FST) + BMPR1A-1B (homodimer) [integral to membrane] + BMPR2 (homodimer) {active} [integral to membrane] + BAMBI + BMP7 (homodimer) [extracellular region] → BMP7/BMPR2/BMPR1A-1B {active} [integral to membrane] + BMPR1A-1B/BAMBI {inactive} + BMP7/BMPR2/BMPR1A-1B/FS {inactive} [integral to membrane]
Where:
  BMP7 (homodimer) = complex of 2 BMP7
  BMP7/BMPR2/BMPR1A-1B {active} = complex of 2 BMPR2 {active}, 2 BMP7, 2 BMPR1A-1B-active {active}
  BMP7/BMPR2/BMPR1A-1B/FS {inactive} = complex of FS (FST), 2 BMPR2 {active}, 2 BMP7, 2 BMPR1A-1B-active {active}
Evidence (PubMed): 9689081, 7791754, 7644468, 8006002, 10519551
Next: step 27

Reaction 26: Complex assembly
Equation: BMPR1A-1B (homodimer) [integral to membrane] + BMPR2 (homodimer) {active} [integral to membrane] + BAMBI + BMP7 (homodimer) [extracellular region] + USAG1 (SOSTDC1) → BMP7/USAG1 {inactive} [extracellular region] + BMP7/BMPR2/BMPR1A-1B {active} [integral to membrane] + BMPR1A-1B/BAMBI {inactive}
Where:
  BMP7/USAG1 {inactive} = complex of USAG1 (SOSTDC1), 2 BMP7
Evidence (PubMed): 7791754, 7644468, 8006002, 15020244, 10519551
Next: step 27

Reaction 27: Complex assembly
Equation: SMAD6/SMURF1 + SMAD1 [cytoplasm] + BMP7/BMPR2/BMPR1A-1B {active} [integral to membrane] → BMP7/BMPR2/BMPR1A-1B/SMAD6/SMURF1 {inactive} [integral to membrane] + SMAD1 {active, O-phospho-L-serine at 463, O-phospho-L-serine at 465} [cytoplasm]
Where:
  BMP7/BMPR2/BMPR1A-1B/SMAD6/SMURF1 {inactive} = complex of 2 BMPR1A-1B {inactive}, 2 BMPR2 {active}, 2 BMP7, SMURF1, SMAD6
Evidence (PubMed): 12857866, 9136927, 9335505, 8653785

Reaction 28: Complex assembly
Equation: FS (FST) + RGM family + BMPR1A-1B (homodimer) [integral to membrane] + BMPR2 (homodimer) {active} [integral to membrane] + BMP2-4 (homodimer) [extracellular region] + BAMBI → BMP2-4/BMPR2/BMPR1A-1B/RGM/FS {inactive} [integral to membrane] + BMPR1A-1B/BAMBI {inactive} + BMP2-4/BMPR2/BMPR1A-1B/RGM {active} [integral to membrane]
Where:
  BMP2-4 (homodimer) = complex of 2 BMP2-4
  BMP2-4/BMPR2/BMPR1A-1B/RGM/FS {inactive} = complex of RGM family, 2 BMPR2 {active}, 2 BMP2-4, FS (FST), 2 BMPR1A-1B-active {active}
Evidence (PubMed): 9689081, 7791754, 15671031, 16604073, 7644468, 15975920, 8006002, 7673243, 11714695, 7937936, 8065329, 10519551

Reaction 29: Complex assembly
Equation: RGM family + BMPR1A-1B (homodimer) [integral to membrane] + FETUA (AHSG) + BMPR2 (homodimer) {active} [integral to membrane] + BMP2-4 (homodimer) [extracellular region] + BAMBI → BMP2-4/FETUA {inactive} [extracellular region] + BMPR1A-1B/BAMBI {inactive} + BMP2-4/BMPR2/BMPR1A-1B/RGM {active} [integral to membrane]
Where:
  BMP2-4/FETUA {inactive} = complex of FETUA (AHSG), 2 BMP2-4
Evidence (PubMed): 7791754, 15671031, 16604073, 7644468, 15975920, 8006002, 8662721, 7673243, 11714695, 7937936, 8065329, 10519551

Reaction 30: Complex assembly
Equation: RGM family + GREM1 + BMPR1A-1B (homodimer) [integral to membrane] + BMPR2 (homodimer) {active} [integral to membrane] + BMP2-4 (homodimer) [extracellular region] + BAMBI → BMP2-4/GREM1 {inactive} [extracellular region] + BMPR1A-1B/BAMBI {inactive} + BMP2-4/BMPR2/BMPR1A-1B/RGM {active} [integral to membrane]
Where:
  BMP2-4/GREM1 {inactive} = complex of GREM1, 2 BMP2-4
Evidence (PubMed): 7791754, 15671031, 9660951, 16604073, 7644468, 15975920, 8006002, 7673243, 11714695, 7937936, 8065329, 10519551

Reaction 31: Complex assembly
Equation: CHRD + RGM family + BMPR1A-1B (homodimer) [integral to membrane] + BMPR2 (homodimer) {active} [integral to membrane] + BMP2-4 (homodimer) [extracellular region] + BAMBI → BMP2-4/CHRD {inactive} [extracellular region] + BMPR1A-1B/BAMBI {inactive} + BMP2-4/BMPR2/BMPR1A-1B/RGM {active} [integral to membrane]
Where:
  BMP2-4/CHRD {inactive} = complex of CHRD, 2 BMP2-4
Evidence (PubMed): 7791754, 15671031, 16604073, 7644468, 15975920, 8006002, 7673243, 11714695, 7937936, 8065329, 8752213, 10519551

Reaction 32: Complex assembly
Equation: GADD34/PP1CA + ENDOFIN/SMAD1 [early endosome] + BMP2-4/BMPR2/BMPR1A-1B/RGM {active} [integral to membrane] → BMP2-4/BMPR2/BMPR1A-1B/RGM/ENDOFIN/GADD34/PP1CA {inactive} [integral to membrane] + SMAD1 {active, O-phospho-L-serine at 463, O-phospho-L-serine at 465} [cytoplasm]
Where:
  GADD34/PP1CA = complex of GADD34 (PPP1R15A), PPP1CA, ENDOFIN (ZFYVE16)
  ENDOFIN/SMAD1 = complex of SMAD1 {inactive}, ENDOFIN (ZFYVE16)
  BMP2-4/BMPR2/BMPR1A-1B/RGM/ENDOFIN/GADD34/PP1CA {inactive} = complex of RGM family, GADD34 (PPP1R15A), 2 BMPR1A-1B {inactive}, 2 BMP2-4, 2 BMPR2 {active}, PPP1CA, 2 ENDOFIN (ZFYVE16)
Evidence (PubMed): 17356069, 15975920, 9136927, 8653785

Reaction 33: Complex assembly
Equation: RGM family + BMPR1A-1B (homodimer) [integral to membrane] + BMPR2 (homodimer) {active} [integral to membrane] + BMP2-4 (homodimer) [extracellular region] + BAMBI + USAG1 (SOSTDC1) → BMP2-4/USAG1 {inactive} [extracellular region] + BMPR1A-1B/BAMBI {inactive} + BMP2-4/BMPR2/BMPR1A-1B/RGM {active} [integral to membrane]
Where:
  BMP2-4/USAG1 {inactive} = complex of USAG1 (SOSTDC1), 2 BMP2-4
Evidence (PubMed): 7791754, 15671031, 16604073, 7644468, 15975920, 8006002, 7673243, 11714695, 7937936, 8065329, 10519551, 15020244

Reaction 34: Complex assembly
Equation: RGM family + BMPR1A-1B (homodimer) [integral to membrane] + CHRDL1 + BMPR2 (homodimer) {active} [integral to membrane] + BMP2-4 (homodimer) [extracellular region] + BAMBI → BMPR1A-1B/BAMBI {inactive} + BMP2-4/CHRDL1 {inactive} [extracellular region] + BMP2-4/BMPR2/BMPR1A-1B/RGM {active} [integral to membrane]
Where:
  BMP2-4/CHRDL1 {inactive} = complex of CHRDL1, 2 BMP2-4
Evidence (PubMed): 7791754, 15671031, 16604073, 7644468, 15975920, 8006002, 7673243, 11714695, 7937936, 11401399, 8065329, 10519551

Reaction 35: Complex assembly
Equation: SMURF2 + SMAD1 {active, O-phospho-L-serine at 463, O-phospho-L-serine at 465} [cytoplasm] → SMAD1/SMURF2 {inactive}
Where:
  SMAD1/SMURF2 {inactive} = complex of SMURF2, SMAD1 {ubiquitinylated lysine, O-phospho-L-serine at 463, O-phospho-L-serine at 465}
Evidence (PubMed): 11158580, 11016919

Reaction 36: Complex assembly
Equation: NOG + RGM family + BMPR1A-1B (homodimer) [integral to membrane] + BMPR2 (homodimer) {active} [integral to membrane] + BMP2-4 (homodimer) [extracellular region] + BAMBI → BMP2-4/NOG {inactive} [extracellular region] + BMPR1A-1B/BAMBI {inactive} + BMP2-4/BMPR2/BMPR1A-1B/RGM {active} [integral to membrane]
Where:
  BMP2-4/NOG {inactive} = complex of NOG, 2 BMP2-4
Evidence (PubMed): 7791754, 15671031, 16604073, 7644468, 15975920, 8006002, 7673243, 11714695, 8752214, 7937936, 8065329, 10519551

Reaction 37: Complex assembly
Equation: RGM family + BMPR1A-1B (homodimer) [integral to membrane] + BMPR2 (homodimer) {active} [integral to membrane] + BMP2-4 (homodimer) [extracellular region] + CER1 + BAMBI → BMP2-4/CER1 {inactive} [extracellular region] + BMPR1A-1B/BAMBI {inactive} + BMP2-4/BMPR2/BMPR1A-1B/RGM {active} [integral to membrane]
Where:
  BMP2-4/CER1 {inactive} = complex of CER1, 2 BMP2-4
Evidence (PubMed): 7791754, 15671031, 16604073, 7644468, 15975920, 8006002, 7673243, 11714695, 7937936, 8065329, 10748465, 10519551

Members (42): AHSG, BAMBI, BMP2, BMP4, BMP6, BMP7, BMPR1A, BMPR1B, BMPR2, CER1, CHRD, CHRDL1, CTDSP1, CTDSP2, CTDSPL, FST, GREM1, GSK3B, HJV, MAP3K7, MAPK1, NOG, NUP214, PPM1A, PPP1CA, PPP1R15A, RGMA, RGMB, SKI, SMAD1, SMAD4, SMAD5, SMAD6, SMAD7, SMAD9, SMURF1, SMURF2, SOSTDC1, TAB1, TAB2, XIAP, ZFYVE16